Cysteine biosynthesis

Organism: multiple species (generic pathway)
Source: PANTHER Pathway P02737

Biosynthesis of the sulfur containing amino acid cysteine critical for protein synthesis.
Website=www.biocyc.org/Ecoli
Website=www.biocyc.org/Ecoli/Pathways/
Reference: Biochemistry (text) Voet and Voet

Steps (the source gives no order; links and order are inferred where one step's product is used by another):

Reaction 1: State transition
Equation: Acetyl-CoA + serine -> CoA + O-acetylserine
Catalysed by: Serine acetyltransferase
Where:
  Serine acetyltransferase: family of Bacillus subtilis subsp. subtilis str. 168 cysE; Leptospira interrogans serovar Lai str. 56601 LA_1598
Next: step 2

Reaction 2: State transition
Equation: SH2 + O-acetylserine -> acetate + cysteine
Catalysed by: O-Acetylserine-lyase
Where:
  O-Acetylserine-lyase: family of Homo sapiens CBS; Anopheles gambiae 1272101; Aquifex aeolicus VF5 cysM; Arabidopsis thaliana CYSD1, OASA2, OASA1, DES1, CYSC1, CYSD2, At1g55880, OASC, OASB; Aspergillus nidulans FGSC A4 cysB; Bacillus subtilis subsp. subtilis str. 168 ytkP, mccA, cysK; Caenorhabditis briggsae A0AAE9J5I4, A0AAE9A015, A0AAE9FDG8; Caenorhabditis elegans cysl-1, cbs-1, cysl-2, cysl-3, cysl-4; Chlamydomonas reinhardtii CHLRE_16g685550v5; Deinococcus radiodurans R1 = ATCC 13939 = DSM 20539 DR_0789; Dictyostelium discoideum cysB; Drosophila melanogaster Cbs; Entamoeba histolytica HM-1:IMSS EHI_024230, EHI_160930, A0A8U0WPI6; Escherichia coli K-12 cysM, cysK; Fusobacterium nucleatum subsp. nucleatum ATCC 25586 FN1055, FN1220; Halobacterium salinarum NRC-1 yrhA, cysK; Methanosarcina acetivorans C2A cysK; Mus musculus Cbs; Mycobacterium tuberculosis H37Rv cbs, cysM, cysK1; Oryza sativa Japonica Group Os06g0564500, Os04g0165700, RCS1, Os06g0149700, RCS3; Pan troglodytes CBS; Pseudomonas aeruginosa PAO1 PA0399, cysM, PA2104, cysK; Rattus norvegicus Cbs; Saccharolobus solfataricus P2 cysM; Saccharomyces cerevisiae S288C MCY1, CYS4; Schizosaccharomyces pombe 972h- cys11, cys12; Streptomyces coelicolor A3(2) SCO2910, SCO3077; Synechocystis sp. PCC 6803 substr. Kazusa cysK; Thermotoga maritima MSB8 TM_0665

Participating genes (1): CBS